MNXR178353: RXN-9795.c

Reaction: Peonidin-3-(p-coumaroyl)-rutinoside-5-glucoside (MNXM12605) = Peonidin-3,5-O-di-beta-glucopyranoside (MNXM73272)
Not balanced or not checked.
Compounds:
- Peonidin-3-(p-coumaroyl)-rutinoside-5-glucoside (MNXM12605; chebi:80429), C43H49O22, charge 1, SMILES COC1=C(O)C=CC(C2=[O+]C3=CC(O)=CC(O[C@@H]4O[C@H](CO)[C@@H](O)[C@H](O)[C@H]4O)=C3C=C2O[C@@H]2O[C@H](CO[C@@H]3O[C@@H](C)[C@H](OC(=O)/C=C/C4=CC=C(O)C=C4)[C@@H](O)[C@H]3O)[C@@H](O)[C@H](O)[C@H]2O)=C1
- Peonidin-3,5-O-di-beta-glucopyranoside (MNXM73272; chebi:177075), C28H33O16, charge 1, SMILES COC1=C(O)C=CC(C2=[O+]C3=C(C=C2O[C@@H]2O[C@H](CO)[C@@H](O)[C@H](O)[C@H]2O)C(O[C@@H]2O[C@H](CO)[C@@H](O)[C@H](O)[C@H]2O)=CC(O)=C3)=C1

The same reaction in each source database:
- ModelSEED rxn28495 (RXN-9795.c): peonidin 3,5-diglucoside = Peonidin-3-(p-coumaroyl)-rutinoside-5-glucoside
